reserpic acid
Homo sapiens, Comparative Toxicogenomics Database, MeSH C046455

Interactions in context:
- reserpic acid inhibits the reaction [Calcitriol results in increased expression of CYP3A4 protein] (PMID 29782822)
